DOCK8-AS1 (Homo sapiens): relations recorded in Comparative Toxicogenomics Database

DOCK8-AS1 is affected by S-(1,2-dichlorovinyl)-L-cysteine [PMID 35811015]; aflatoxin B1 [PMID 21641981]; cisplatin [PMID 27392435]; coumestrol [PMID 19167446]; lipopolysaccharide [PMID 35811015]; urethane [PMID 28818685]; valproic acid [PMID 28001369, 29154799].